Target: MCUB
Organism: Homo sapiens
Identifier: Q9NWR8
Protein name: Calcium uniporter regulatory subunit MCUb, mitochondrial

Regulation collected from pathway and interaction resources:
- FOXP3 (Forkhead box protein P3) regulates transcription of MCUB [HTRIdb; PMID 20554955]
- Binding partners, no direction known: ZBTB16 [HPRD, SPIKE; PMID 16169070]

Intercellular roles and location: intracellular, transmembrane